# CLEC4D (C-type lectin domain family 4 member D)

Organism: Homo sapiens
Source: PhosphoSitePlus regulatory sites

Modified sites with a known effect (1):
- K9 ubiquitylation: GLEKPQSkLEGGMHP | function: protein degradation | note: negative regulation of antifungal immune response | PMID 27432944

Protein type: Membrane protein, integral
UniProt: Q8WXI8
